Automatic matches of the figure's words to Homo sapiens gene names (unchecked): LBP, CD14, TLR4, IL6, IL18, IL1B

Caption: A model depicting the mode that hypoxia exacerbats acute lung injury (ALI) via the toll-like receptor 4 (TLR4) signaling pathway and the protective effect of hypoxia-inducible factor 1 alpha (HIF-1α). Acute hypoxia causes a drastic exacerbation of inflammation predisposing ALI. Hypxia potentiates lipopolysaccharides (LPS)-induced cytokine production via the TLR4 signaling pathway in alveolar macrophage cells. Moreover, LPS and combined hypoxia stimuli induce compensatory HIF-1α accumulation, in turn, to protect the lungs by supperssing TLR4 expression and attenuating macrophageal inflammatory responses.
Paper: Hypoxia Exacerbates Inflammatory Acute Lung Injury via the Toll-Like Receptor 4 Signaling Pathway. Gang Wu, et al. Front Immunol. 2018;9:1667. PMC6064949, F10
Pathway figure: A model depicting the mode that hypoxia exacerbats acute lung injury (ALI) via the toll-like receptor 4 (TLR4) signaling pathway and the protective effect of hypoxia-inducible factor 1 alpha (HIF-1A)
